MNXR195729: ATP:lombricine N-phosphotransferase

Reaction: N-phospho-D-lombricine (MNXM1371675) + ADP (MNXM40333) = H(+) (MNXM1) + ATP (MNXM3) + D-lombricine (MNXM5700)
Mass and charge balanced.
EC numbers: 2.7.3.5 (lombricine kinase)

The same reaction in each source database:
- KEGG R03691 (ATP:lombricine N-phosphotransferase): ATP + D-Lombricine <=> ADP + N-Phospho-D-lombricine
- MetaCyc LOMBRICINE-KINASE-RXN: D-lombricine + ATP => H+ + Nomega-phospho-D-lombricine + ADP
- ModelSEED rxn02620 (ATP:lombricine N-phosphotransferase; R03691): ATP + D-Lombricine = ADP + H+ + N-Phospho-D-lombricine
